Model showing a role for Yap in governing cardiac growth and survival by interlinking the Hippo, IGF, and Wnt pathways
Regulation of Insulin-Like Growth Factor Signaling by Yap Governs Cardiomyocyte Proliferation and Embryonic Heart Size. Mei Xin, et al. Sci Signal. ;4(196):ra70-ra70. PMC3440872, F4

Model showing a role for Yap in governing cardiac growth and survival by interlinking the Hippo, IGF, and Wnt pathways. Yap promotes cardiomyocyte proliferation through activation of IGF signaling and stabilization of the active form of β-catenin. Inhibition of IGF signaling or β-catenin blocks Yap-induced cardiomyocyte proliferation. Yap interlinks the Hippo pathway (MST1/2 and LATS1/2), the Wnt pathway [Wnt, Disheveled (Dvl), Axin, APC, and GSK-3β], and the IGF pathway (IGF, IGF1R, PI3K, Akt, and GSK-3β) to control β-catenin signaling and regulate cardiac growth and development. Each of the three pathways influenced by Yap is demarcated by a box.

Possible Homo sapiens genes, matched automatically to the figure's text: MST1, LATS1, LATS2, IGF1R, APC, GSK3B, CTNNB1
